# echinocystic acid C23-oxidase
KEGG ortholog K26482
Symbol: CYP714E52

## Reactions catalysed
* Echinocystic acid <=> Quillaic acid (R13150)

## Pathways
* Biosynthesis of various plant secondary metabolites (map00999)
* Metabolic pathways (map01100)
* Biosynthesis of secondary metabolites (map01110)

## Modules
* QS-7 biosynthesis, 2,3-epoxysqualene => QS-7 (M00971)

## Functional classification
* KEGG Orthology (KO) > Brite Hierarchies > Protein families: metabolism > Cytochrome P450
* Cytochrome P450 > Cytochrome P450, plant type > CYP714 family

## References
* Reed J et al. Elucidation of the pathway for biosynthesis of saponin adjuvants from the soapbark tree. Science 379:1252-1264 (2023) doi:10.1126/science.adf3727
